sulfide oxidation II (sulfide dehydrogenase) (MetaCyc pathway)

1 reaction in ModelSEED biochemistry, ordered through shared intermediates.

1. H2S + 2 Cytochromes-C-Oxidized <=> H+ + S + 2 Cytochromes-C-Reduced
  sulfide-cytochrome-c reductase (flavocytochrome c), rxn24656; EC 1.8.2.3

Classes: Sulfide Oxidation; Sulfur Compound Metabolism; Inorganic Nutrient Metabolism; Degradation/Utilization/Assimilation